Regulon: PaaR regulon
Species: Thauera sp. MZ1T
Database: RegPrecise 3
Biological process: Phenylacetic acid degradation
Effector: Phenylacetyl-CoA
Regulator family: TetR
Regulator locus tag: Tmz1t_2997
Regulog: PaaR - Various betaproteobacteria
Regulator type: Transcription factor
Regulation mode: repressor
Size: 2 genes in 2 operons
Method: comparative genomics reconstruction; positions are relative to the first gene's start codon

Regulated operons:
- paaR. Site: ATTGATCGACTGGTTGGTCGGA at -241 (score 5.5). Genes: paaR (Tmz1t_2997): Transcriptional regulator of phenylacetic acid degradation, TetR family.
- paaY2. Site: TCCGACCAACCAGTCGATCAAT at -236 (score 5.2). Genes: paaY2 (Tmz1t_2998): Phenylacetic acid degradation protein PaaY.
